A compound

## Properties
  Formula: C5H9N3
  Exact mass: 111.0796
  Mol weight: 111.15

## Reactions
  L-Histidine <=> this compound + CO2 (R01167, EC 4.1.1.22)
  this compound + Oxygen + H2O <=> Imidazole-4-acetaldehyde + Ammonia + Hydrogen peroxide (R02150, EC 1.4.3.22)
  this compound + Acetyl-CoA <=> 4-(beta-Acetylaminoethyl)imidazole + CoA (R02152, EC 2.3.1.-)
  S-Adenosyl-L-methionine + this compound <=> S-Adenosyl-L-homocysteine + N-Methylhistamine (R02155, EC 2.1.1.8)
  ATP + L-Glutamate + this compound <=> Products of ATP breakdown + N(alpha)-gamma-L-Glutamylhistamine (R07643, EC 6.3.2.18)

## Pathways
  Histidine metabolism (map00340)
  Biosynthesis of alkaloids derived from histidine and purine (map01065)
  Metabolic pathways (map01100)
  Biosynthesis of secondary metabolites (map01110)
  Neuroactive ligand-receptor interaction (map04080)
  Neuroactive ligand signaling (map04082)
  Fc epsilon RI signaling pathway (map04664)
  Synaptic vesicle cycle (map04721)
  Inflammatory mediator regulation of TRP channels (map04750)
  Gastric acid secretion (map04971)
  Protein digestion and absorption (map04974)
  Asthma (map05310)
  Histamine H2/H3 receptor agonists/antagonists (map07227)

## Networks
  Histidine metabolism (nt06037)
  Neuroactive ligand signaling (nt06544)

## Classification
  Compounds with biological roles > Peptides > Amines > Biogenic amines
  Compounds with biological roles > Hormones and transmitters > Other hormones > this compound
  Compounds with biological roles > Hormones and transmitters > Neurotransmitters > Biogenic amines

This compound is Histamine.
KEGG compound C00388
Also called: 1H-Imidazole-4-ethanamine; 2-(4-Imidazolyl)ethylamine

## Comment
  Same as: D08040

## Cross-references
  CAS: 51-45-6
  PubChem: 3678
  ChEBI: 18295
  KNApSAcK: C00001414
  PDB-CCD: HSM[PDBj]
  J-GLOBAL: J4.117C
